Pathway figure: Summary of Potential Eph/Ephrin Tumor Promoting Pathways
Paper: Differential Expression Patterns of Eph Receptors and Ephrin Ligands in Human Cancers. Chung-Ting Jimmy Kou, et al. Biomed Res Int. 2018;2018:7390104. PMC5851329, F4
Possible Homo sapiens genes, matched automatically to the figure's text: STAT3, CDH1, FYN, ERBB2, PTEN, CTNNB1, RHO, JAK2, RAC1

Caption: Summary of Potential Eph/Ephrin Tumor Promoting Pathways. A composite scheme of major tumorigenesis promoting Eph/ephrin signaling pathways is shown together. Ligand-independent forward signaling tumor promoting pathways shown for EphA and EphB receptors. Forward signaling pathways marked with an asterisk are known to be inhibited in ligand-dependent manner and participate in tumor suppression. Reverse signaling pathways are also shown for ephrin A and ephrin B. Yellow circles indicate phosphorylation of specific tyrosine/serine/threonine residues that are required for pathway activation. The broken bidirectional arrow represents cross-talk between Eph/ephrin and other types of receptors or pathways. Scissors symbol represents expression and/or function of proteases such as ADAM or MMP that are involved in the regulation of EphA and ephrin-B pathways, respectively. EMT indicates epithelial-to-mesenchymal transition. The figure is adapted from representative publications of Pasquale [], Lisle et al. [], Boyd et al. [], and Xi et al. []. In addition, some of the pathways are substantiated from observations presented in several reports in the literature related to trastuzumab [], COPII vesicles [], NMDA receptor [], E-cadherin [], WNT pathway [], and claudins [, ] for their relevance to tumor promoting pathways.
